Alpha-zeacarotene biosynthesis: steps and enzymes across species

Class: Carotenoid biosynthesis. Curated in 3 organisms.

Members:
- Lycopene epsilon cyclase, chloroplastic (EC 5.5.1.18), 3 proteins: a carotenoid psi-end derivative = a carotenoid epsilon-end derivative
